Relations of Homo sapiens PPIL6 in HumanCyc, through Pathway Commons
The pairs below are inferred automatically from reactions and complexes. Any citations are for those, not for the pair itself.

PPIL6 controls consumption of peptidylproline (omega=180).
PPIL6 controls production of peptidylproline (omega=0).